thiamine oxidase
Rhea reaction RHEA:21280

Enzyme classification: EC 1.1.3.23, thiamine oxidase
Equation: thiamine + 2 O2 + H2O = thiamine acetate + 2 H2O2 + H(+)
Left side:
- thiamine [thiamine(1+)]: CHEBI:18385; formula C12H17N4OS, charge 1; SMILES Cc1ncc(C[n+]2csc(CCO)c2C)c(N)n1
- H2O [water]: CHEBI:15377; formula H2O, charge 0; SMILES O
- 2 x O2 [dioxygen]: CHEBI:15379; formula O2, charge 0; SMILES O=O
Right side:
- thiamine acetate [thiaminium carboxylate betaine]: CHEBI:58438; formula C12H14N4O2S, charge 0; SMILES Cc1ncc(C[n+]2csc(CC(=O)[O-])c2C)c(N)n1
- H(+) [hydron]: CHEBI:15378; formula H, charge 1; SMILES [H+]
- 2 x H2O2 [hydrogen peroxide]: CHEBI:16240; formula H2O2, charge 0; SMILES OO
Reaction SMILES (left to right): CC1=NC=C(C[N+]2=CSC(CCO)=C2C)C(N)=N1.O=O.O=O.[H]O[H]>>CC1=NC=C(C[N+]2=CSC(CC(=O)[O-])=C2C)C(N)=N1.[H]OO[H].[H]OO[H].[H+]
Status: approved, chemically balanced.
Gene Ontology function: GO:0050423 thiamine oxidase activity
Cross-references: MetaCyc THIAMIN-OXIDASE-RXN; KEGG R02132

Literature: PMID:4987737, PMID:2988447, PMID:8076
